Suz12 (MGI:MGI:1261758)
Organism: Mus musculus
Type: Gene Ontology causal activity model

Annotated activities:
- Suz12 has RNA binding; input Pinc [PMID 22911650]
- Suz12 has RNA polymerase II cis-regulatory region sequence-specific DNA binding; input Rlim [PMID 24268575]
- Suz12 has chromatin DNA binding [PMID 18483221]
- Suz12 has chromatin binding; input Hoxa1 [PMID 16687444]
- Suz12 has chromatin binding; occurs in basal cell of epidermis [PMID 25547114]
- Suz12 has chromatin binding; input Hoxb1 [PMID 16687444]
- Suz12 has chromatin binding; input Hoxb8 [PMID 16687444]
- Suz12 has chromatin binding; input Hoxb6 [PMID 16687444]
- Suz12 has chromatin binding; input Hoxb4 [PMID 16687444]
- Suz12 has histone methyltransferase activity [GO_REF:0000008]
- Suz12 acts causally upstream of or within negative regulation of transcription by RNA polymerase II (input Hoxb8) [PMID 16687444]
- Suz12 acts causally upstream of or within negative regulation of transcription by RNA polymerase II (input Hoxb3) [PMID 16687444]
- Suz12 acts causally upstream of or within random inactivation of X chromosome [PMID 27892467]
- Suz12 acts causally upstream of or within negative regulation of transcription by RNA polymerase II (input Hoxc6) [PMID 16687444]
- Suz12 acts causally upstream of or within chromatin organization [PMID 16359901]
- Suz12 acts causally upstream of or within negative regulation of transcription by RNA polymerase II (input Hoxb9) [PMID 16687444]
- Suz12 acts causally upstream of or within negative regulation of transcription by RNA polymerase II (input Hoxb4) [PMID 16687444]
- Suz12 acts causally upstream of or within negative regulation of transcription by RNA polymerase II (input Hoxa1) [PMID 16687444]
- Suz12 acts causally upstream of or within positive regulation of cell population proliferation [PMID 15385962]
- Suz12 acts causally upstream of or within negative regulation of transcription by RNA polymerase II (input Hoxb6) [PMID 16687444]
- Suz12 acts causally upstream of or within negative regulation of transcription by RNA polymerase II (input Hoxb1) [PMID 16687444]
- Suz12 has promoter-specific chromatin binding [PMID 22770845]
- Suz12 has sequence-specific DNA binding [PMID 20956546]
Other statements:
- Suz12 (located in nucleus) [PMID 18483221]
- Suz12 (located in sex chromatin) [PMID 15525528]
- Suz12 (part of ESC/E(Z) complex (part of testis)) [PMID 31451685]
- Suz12 (part of ESC/E(Z) complex) [GO_REF:0000008]
- Suz12 (part of protein-DNA complex) [PMID 18483221]